Curated chemical-gene interactions, Comparative Toxicogenomics Database
Organism: Cricetulus griseus

The compound results in increased mutagenesis of gene:
- HPRT1 (PMID 10727902)

Compound: 1-nitropyrene (MeSH C032668)
